Regulon: PdxQ3 regulon
Species: Pseudomonas fluorescens Pf-5
Database: RegPrecise 3
Biological process: Metabolite transport; Pyridoxine/pyridoxal homeostasis
Regulator family: GntR/MocR
Regulator locus tag: PFL_2406, PFL_4112
Regulog: PdxQ3 - Pseudomonadaceae
Regulator type: Transcription factor
Size: 2 genes in 2 operons
Method: comparative genomics reconstruction; positions are relative to the first gene's start codon

Regulated operons:
Operon PF01810
  Site: TGTGTATC-(1)-AGAACACT-(6)-TTTGTATC at -75 (score 10.3)
  PF01810 (PFL_4111): Lysine-type exporter protein (LYSE/YGGA)
Operon PF00892
  Site: GCTGTATC-(1)-ATGACAAT-(6)-ATTGTGCT at -104 (score 12.7)
  PF00892 (PFL_2405): Permease of the drug/metabolite transporter (DMT) superfamily
